Caption: Simplified flavonoid biosynthetic pathway in Silene littorea. Enzymatic activities (capital letters next to arrows) and metabolic products are indicated. Main anthocyanins and flavones detected by HPLC-DAD-MSn are in boxes with red, green and yellow letters for compounds found in petals, photosynthetic tissues or both, respectively. The biosynthetic route was divided into early and late halves using a dotted line based on genes involved in the synthesis of upstream (flavones) and downstream (anthocyanins) products of the biosynthetic pathway. CHS: chalcone synthase; CHI, chalcone isomerase; F3’H, flavonoid 3’hydroxylase; FNS, flavone synthase; F3H, flavanone-3-hydroxylase; DFR, dihydroflavonol 4-reductase; ANS, anthocyanidin synthase; GT, glucosyl transferase; RT, rhamnosyl transferase; AT, acyltransferase
Paper: Stability of petal color polymorphism: the significance of anthocyanin accumulation in photosynthetic tissues. José Carlos Del Valle, et al. BMC Plant Biol. 2019;19:496. PMC6854811, F4
Pathway figure: Simplified flavonoid biosynthetic pathway in Silene littorea
